zolasartan (cpd38876) in ModelSEED biochemistry

formula C24H19BrClN6O3, charge -1; SMILES CCCCc1[nH]c(Cl)c(C(=O)[O-])[n+]1Cc1ccc2oc(-c3ccccc3-c3nn[n-]n3)c(Br)c2c1; InChIKey UKNCIPAJCXMEME-UHFFFAOYSA-M

Synonyms: 1-({3-bromo-2-[2-(tetrazol-1-id-5-yl)phenyl]-1-benzofuran-5-yl}methyl)-2-butyl-4-chloro-1H-imidazole-5-carboxylate

ChEBI 149524

Consumed in:
- UDPglucuronate + zolasartan <=> UDP + H+ + zolarsartan O-beta-D-glucuronoside (rxn55523)
- UDPglucuronate + zolasartan <=> UDP + H+ + zolarsartan-1-N-beta-D-glucuronide (rxn55524)
- UDPglucuronate + zolasartan <=> UDP + H+ + zolarsartan-2-N-beta-D-glucuronide (rxn55525)